A KEGG ortholog group

[Functional classification]
- KEGG Orthology (KO) > Brite Hierarchies > Viral protein families > Viral proteins
- Enzymes > 1. Oxidoreductases > 1.8  Acting on a sulfur group of donors > 1.8.3  With oxygen as acceptor > 1.8.3.2  thiol oxidase
- Viral proteins > dsDNA viruses > Autographa californica nuclear polyhedrosis virus

Name of this ortholog: Baculoviridae FAD-linked sulfhydryl oxidase
KEGG ortholog K26444
Symbol: P33
EC: 1.8.3.2

[Cross-references]
- GO: 0016972

[References]
- Long CM et al. The conserved baculovirus protein p33 (Ac92) is a flavin adenine dinucleotide-linked sulfhydryl oxidase. Virology 388:231-5 (2009) doi:10.1016/j.virol.2009.04.006
